Drug: Agalsidase alfa (USAN/INN)
KEGG drug D02784
Also called: Agalsidase alfa (genetical recombination) (JAN)

Properties
Type: Peptide Enzyme replacement therapy product
Sequence: LDNGLARTPT MGWLHWERFM CNLDCQEEPD SCISEKLFME MAELMVSEGW KDAGYEYLCI DDCWMAPQRD SEGRLQADPQ RFPHGIRQLA NYVHSKGLKL GIYADVGNKT CAGFPGSFGY YDIDAQTFAD WGVDLLKFDG CYCDSLENLA DGYKHMSLAL NRTGRSIVYS CEWPLYMWPF QKPNYTEIRQ YCNHWRNFAD IDDSWKSIKS ILDWTSFNQE RIVDVAGPGG WNDPDMLVIG NFGLSWNQQV TQMALWAIMA APLFMSNDLR HISPQAKALL QDKDVIAINQ DPLGKQGYQL RQGDNFEVWE RPLSGLAWAV AMINRQEIGG PRSYTIAVAS LGKGVACNPA CFITQLLPVK RKLGFYEWTS RLRSHINPTG TVLLQLENTM QMSLKDLL (Glycosylation site: 108; 161; 184)

Efficacy
Lysosomal storage disease treatment, Enzyme replacement (alpha-galactosidase)

Diseases
Fabry disease

Targets
GLA* [HSA_VAR:2717v1]

Pathways of the targets
Sphingolipid metabolism (hsa00600)
Lysosome biogenesis (hsa04142)

Networks
Sphingolipid degradation (nt06014)

Classification
Anatomical Therapeutic Chemical (ATC) classification > A ALIMENTARY TRACT AND METABOLISM > A16 OTHER ALIMENTARY TRACT AND METABOLISM PRODUCTS > A16A OTHER ALIMENTARY TRACT AND METABOLISM PRODUCTS > A16AB Enzymes > A16AB03 Agalsidase alfa
Therapeutic category of drugs in Japan > 3  Agents affecting metabolism > 39  Other agents affecting metabolism > 395  Enzyme preparations > 3959  Others
Target-based classification of drugs > Enzymes > Hydrolases (EC3) > Glycosidases > GLA* [HSA_VAR:2717v1]
New drug approvals in Europe [br08329.html] > European public assessment reports (EPAR) authorised medicine
New drug approvals in Japan [br08318.html] > Drugs with new active ingredients
Pharmacogenomic biomarkers [br08341.html] > Germline mutations in genetic disorder treatments

Comment
Therapeutic category: 3959
ATC code: A16AB03
Product: D02784<JP>

Cross-references
CAS: 104138-64-9
PubChem: 17396942
